Causal activity model. Organism: Danio rerio.

1. activity of dusp14 [mutant phenotype: PMID 35401113]
   is causally upstream of or within auditory receptor cell development [mutant phenotype: PMID 35401113]

2. activity of dusp14 [mutant phenotype: PMID 35401113]
   is causally upstream of or within neuromast hair cell development [mutant phenotype: PMID 35401113]

Gene products: dusp14

Model: hair cell development enabled by dusp14 Drer